Melatonin alleviates titanium nanoparticles induced osteolysis via activation of butyrate/GPR109A signaling pathway
Melatonin alleviates titanium nanoparticles induced osteolysis via activation of butyrate/GPR109A signaling pathway. Yanglin Wu, et al. J Nanobiotechnology. 2021;19:170. PMC8182936, GA

Figure

Automatic matches of the figure's words to Homo sapiens gene names (unchecked): AN, NLRP3, IL1B
